ABRA (Homo sapiens): relations recorded in Comparative Toxicogenomics Database
This database curates links between chemicals and genes. Its gene-to-gene pairs are inferred by rule, often only because both genes are linked to the same chemical, so the cited papers may not show a direct effect.

ABRA is affected by CGP 52608 [PMID 28238834]; aristolochic acid A [PMID 33212167]; benzo[a]pyrene [PMID 22316170]; doxorubicin [PMID 16243910, 25529476, 28940058, 29803840, 30031762, 36227756]; etoposide [PMID 29397400]; folic acid [PMID 21867686, 25629700]; triclosan [PMID 30510588].
ABRA is in a complex with RORA.